Curated chemical-gene interactions, Comparative Toxicogenomics Database
Organism: Mus musculus

The compound results in decreased expression of mRNA:
- Il4, Tnf (PMID 29588153)

The compound results in decreased secretion of protein:
- Il4, Tnf (PMID 29588153)

The compound results in decreased activity of protein:
- Lyn (PMID 29588153)

Interactions in context:
- the compound results in decreased phosphorylation of and results in decreased activity of AKT1 protein (PMID 29588153)
- the compound results in decreased phosphorylation of and results in decreased activity of LAT protein (PMID 29588153)
- the compound results in decreased phosphorylation of and results in decreased activity of MAPK1 protein (PMID 29588153)
- the compound results in decreased phosphorylation of and results in decreased activity of MAPK3 protein (PMID 29588153)
- the compound results in decreased phosphorylation of and results in decreased activity of SYK protein (PMID 29588153)

Effects on cell and tissue processes:
- the compound results in increased negative regulation of mast cell degranulation, in Mast Cells (PMID 29588153)

Compound: furaltadon (MeSH C007795)
